# Fenebrutinib (USAN/INN)
KEGG drug D11457

[Properties]
  Formula: C37H44N8O4
  Exact mass: 664.3486
  Mol weight: 664.80

[Efficacy]
  Autoimmune disease treatment, Bruton's tyrosine kinase inhibitor

[Targets]
  BTK

[Pathways of the targets]
  NF-kappa B signaling pathway (hsa04064)
  Platelet activation (hsa04611)
  B cell receptor signaling pathway (hsa04662)

[Class]
  Antineoplastic
  DG01918  Tyrosine kinase inhibitor
  DG02022  BTK inhibitor

[Classification]
  Drug groups > Antineoplastic > DG01918  Tyrosine kinase inhibitor > DG02022  BTK inhibitor
  Target-based classification of drugs > Protein kinases > Non-receptor tyrosine kinases > TEC family > BTK

[Comment]
  Treatment of autoimmune diseases

[Cross-references]
  CAS: 1434048-34-6
  PubChem: 384585434
  PDB-CCD: 9AJ[PDBj]
